Relations of Homo sapiens RRAS in Comparative Toxicogenomics Database, through Pathway Commons
Gene-to-gene relations here were derived automatically, often by joining two papers through a shared chemical. They need not mean that one gene acts on the other.

RRAS has its expression controlled by INS [PMID 28628672]; NAT10 [PMID 35877022]; NOG [PMID 27188386]; TGFB1 [PMID 30165855].
RRAS is affected by 17beta-estradiol [PMID 16029874, 30165855]; 2,3,7,8-tetrachlorodibenzodioxine [PMID 20106945, 21632981, 33387578, 34747641]; 3-isobutyl-1-methyl-7H-xanthine [PMID 28628672]; 5-aza-2'-deoxycytidine [PMID 23300844]; Arsenic [PMID 24525453]; Arsenic Trioxide [PMID 20458559]; Bisphenol B [PMID 34186270]; Copper [PMID 24690739, 30911355]; Glyphosate [PMID 31295307]; N-methyl-4-phenylpyridinium [PMID 24810058]; N-nitrosodiethylamine [PMID 21527772]; actinomycin D [PMID 21527772]; aflatoxin B1 [PMID 21527772, 27153756]; all-trans-retinoic acid [PMID 23724009]; alpha phellandrene [PMID 25075043]; aristolochic acid A [PMID 33212167]; atrazine [PMID 22378314]; benzo[a]pyrene [PMID 20106945, 22228805, 27901495]; bisphenol A [PMID 28628672, 31629898]; bisphenol F [PMID 28628672, 34186270]; butyric acid [PMID 34581912]; calcitriol [PMID 21592394]; chelator [PMID 30911355]; cisplatin [PMID 23300844]; cobalt dichloride [PMID 19320972, 19376846].
RRAS is affected by crocidolite asbestos [PMID 17331233]; cyclosporin A [PMID 25562108]; cytarabine [PMID 21198554]; dexamethasone [PMID 28628672]; dioxygen [PMID 17914565]; disulfiram [PMID 24690739]; dorsomorphin [PMID 27188386]; entinostat [PMID 27188386]; etoposide [PMID 21527772]; ferrosoferric oxide [PMID 30098274]; indometacin [PMID 28628672]; ivermectin [PMID 32959892]; mercury dibromide [PMID 26272509, 27188386]; methotrexate [PMID 21678067]; paracetamol [PMID 22230336, 29246445, 33387578]; phenol red [PMID 31629898]; potassium chromate [PMID 22714537]; quercetin [PMID 21632981]; raloxifene hydrochloride [PMID 14699072]; sodium arsenite [PMID 24431212]; sunitinib [PMID 31533062]; temozolomide [PMID 31758290]; testosterone [PMID 21592394]; titanium dioxide [PMID 30098274]; tris(2-butoxyethyl) phosphate [PMID 29024780].
RRAS is affected by valproic acid [PMID 19101580, 25979313, 29154799]; vorinostat [PMID 20543569].